Reaction: a short-chain fatty acyl-CoA + H2O = CoA + a short-chain fatty acid
Not balanced or not checked.
Compounds:
- a short-chain fatty acyl-CoA (MNXM1089036; chebi:137040), C22H31N7O17P3S*, charge -4, SMILES [*]C(=O)SCCNC(=O)CCNC(=O)[C@H](O)C(C)(C)COP(=O)([O-])OP(=O)([O-])OC[C@H]1O[C@@H](N2C=NC3=C2N=CN=C3N)[C@H](O)[C@@H]1OP(=O)([O-])[O-]
- H2O (WATER; mnx:WATER), H2O, charge 0, SMILES [H]O[H]
- CoA (MNXM727276; chebi:57287), C21H32N7O16P3S, charge -4, SMILES CC(C)(COP(=O)([O-])OP(=O)([O-])OC[C@H]1O[C@@H](N2C=NC3=C2N=CN=C3N)[C@H](O)[C@@H]1OP(=O)([O-])[O-])[C@@H](O)C(=O)NCCC(=O)NCCS
- a short-chain fatty acid (MNXM81996; chebi:58951), CO2*, charge -1, SMILES [*]C(=O)[O-]

The same reaction in each source database:
- Rhea: a short-chain fatty acyl-CoA + H2O = a short-chain fatty acid + CoA + H(+)

Names: ADP-dependent short-chain-acyl-CoA hydrolase
EC numbers: 3.1.2.18 (ADP-dependent short-chain-acyl-CoA hydrolase)
Source identifiers: Rhea 68180
MetaNetX MNXR201060
